MSH3: innate immunity interactions
Curated in InnateDB. Organism: Homo sapiens.

MECOM interacts with MSH3 (physical association). anti bait coimmunoprecipitation, epithelial cell, ovary adenocarcinoma cell line, PMID 23858473